Phosphatidylethanolamine biosynthesis in Marinobacter nauticus (strain ATCC 700491 / DSM 11845 / VT8) (Marinobacter aquaeolei)

Class: Phospholipid metabolism

Sub-pathway: phosphatidylethanolamine from CDP-diacylglycerol
Step 2 of 2: Phosphatidylserine decarboxylase proenzyme, gene psd (Maqu_2780), UniProt A1U4D6, EC 4.1.1.65
  a 1,2-diacyl-sn-glycero-3-phospho-L-serine + H(+) = a 1,2-diacyl-sn-glycero-3-phosphoethanolamine + CO2 [RHEA:20828]
  Cofactors: pyruvate
  Location: Cell membrane; Peripheral membrane protein
  Evidence for the pathway: by sequence model
